# Trichloroacetate <=> CO2
KEGG reaction R09158

Equation:
Trichloroacetate <=> CO2

Compounds:
  CO2 (C00011, CO2)
  Trichloroacetate (C11150, C2HCl3O2)

Substrate-product pairs:
  CO2 / Trichloroacetate (RC03017)

Pathways:
  Chloroalkane and chloroalkene degradation (map00625)
  Microbial metabolism in diverse environments (map01120)

Comment:
  unclear reaction
